Melatonin-related receptor GPR50
Homo sapiens, CORUM

GPR50 belongs to the melatonin receptor GPCR subfamily (PMID: 16778767).

Synonyms: GPR50 homodimer
Functions: G protein-coupled receptor signaling pathway
Disease: A deletion mutant of GPR50 has been shown to be genetically associated with mental diseases such as bipolar affective disorder and major depressive disorder (PMID: 16778767).
Cell line: HEK293 cells
Purification: bioluminescence resonance energy transfer; coimmunoprecipitation
Reference: PMID 16778767

Subunits (1):
- GPR50 (G protein-coupled receptor 50): Melatonin-related receptor; 2 copies
